An enzyme

The enzyme described above: Transferred to 3.4.21.74
EC 3.4.21.28
Class: Hydrolases > Acting on peptide bonds (peptidases) > Serine endopeptidases

[Comment]
- Transferred entry: Agkistrodon serine proteinase. Now EC 3.4.21.74, venombin A

[History]
- EC 3.4.21.28 created 1978, deleted 1992
